Increased, seizure
Key event 1344, AOP-Wiki

Level of organisation: Individual
Upstream events: Increased, 5-HT3 (5-hydroxytryptamine); Decreased, 5-HT3; Increased, hippocampal hyperdepolarization
Downstream events: Increased, epilepsy

Part of:
- Network of SSRIs (selective serotonin reuptake inhibitors) (AOP 214, as adverse outcome)
- Serotonin transporter activation to seizure (AOP 223, as adverse outcome)
- presynaptic neuron 1 activation to epilepsy (AOP 230, as key event)
- presynaptic neuron 2 repression to epilepsy (AOP 231, as key event)